PTX4 (Homo sapiens): relations recorded in Comparative Toxicogenomics Database

PTX4 is affected by Arsenic [PMID 25304211]; Resveratrol [PMID 23557933]; benzo[a]pyrene [PMID 27901495]; cadmium atom [PMID 35301059]; dicrotophos [PMID 28302478]; valproic acid [PMID 29154799].